L-leucine degradation: steps and enzymes across species

Class: Amino-acid degradation. Curated in 23 organisms.

Members:
- Biotin-dependent 3-methylcrotonyl-coenzyme A carboxylase alpha1 subunit (EC 6.3.4.14), 3 proteins: N(6)-biotinyl-L-lysyl-[protein] + hydrogencarbonate + ATP = N(6)-carboxybiotinyl-L-lysyl-[protein] + ADP + phosphate + H(+)
- Biotin-dependent 3-methylcrotonyl-coenzyme A carboxylase beta1 subunit (EC 2.1.3.-), 1 protein: 3-methylbut-2-enoyl-CoA + N(6)-carboxybiotinyl-L-lysyl-[protein] = 3-methyl-(2E)-glutaconyl-CoA + N(6)-biotinyl-L-lysyl-[protein]
- (R)-2-hydroxy-4-methylpentanoate CoA-transferase (EC 2.8.3.24), 1 protein: 4-methylpentanoyl-CoA + (2R)-hydroxy-4-methylpentanoate = (R)-2-hydroxy-4-methylpentanoyl-CoA + 4-methylpentanoate
- D-2-hydroxyacid dehydrogenase (NAD(+)) (EC 1.1.1.345), 1 protein: a (2R)-2-hydroxycarboxylate + NAD(+) = a 2-oxocarboxylate + NADH + H(+); (2R)-hydroxy-4-methylpentanoate + NAD(+) = 4-methyl-2-oxopentanoate + NADH + H(+)

Sub-pathway: (S)-3-hydroxy-3-methylglutaryl-CoA from 3-isovaleryl-CoA
Step 1 of 3:
- Isovaleryl-CoA dehydrogenase, mitochondrial (EC 1.3.8.4, 1.3.8.1), 5 proteins: 3-methylbutanoyl-CoA + oxidized [electron-transfer flavoprotein] + H(+) = 3-methylbut-2-enoyl-CoA + reduced [electron-transfer flavoprotein]; a short-chain 2,3-saturated fatty acyl-CoA + oxidized [electron-transfer flavoprotein] + H(+) = a short-chain (2E)-enoyl-CoA + reduced [electron-transfer flavoprotein]; butanoyl-CoA + oxidized [electron-transfer flavoprotein] + H(+) = (2E)-butenoyl-CoA + reduced [electron-transfer flavoprotein]; pentanoyl-CoA + oxidized [electron-transfer flavoprotein] + H(+) = (2E)-pentenoyl-CoA + reduced [electron-transfer flavoprotein]; hexanoyl-CoA + oxidized [electron-transfer flavoprotein] + H(+) = (2E)-hexenoyl-CoA + reduced [electron-transfer flavoprotein]
- Isovaleryl-CoA dehydrogenase, mitochondrial (EC 1.3.8.4), 3 proteins: 3-methylbutanoyl-CoA + oxidized [electron-transfer flavoprotein] + H(+) = 3-methylbut-2-enoyl-CoA + reduced [electron-transfer flavoprotein]
- Probable acyl-CoA dehydrogenase 6 (EC 1.3.8.4), 1 protein: 3-methylbutanoyl-CoA + oxidized [electron-transfer flavoprotein] + H(+) = 3-methylbut-2-enoyl-CoA + reduced [electron-transfer flavoprotein]
Step 2 of 3:
- Methylcrotonoyl-CoA carboxylase subunit alpha, mitochondrial (EC 6.4.1.4), 7 proteins: 3-methylbut-2-enoyl-CoA + hydrogencarbonate + ATP = 3-methyl-(2E)-glutaconyl-CoA + ADP + phosphate + H(+)
- Methylcrotonoyl-CoA carboxylase beta chain, mitochondrial (EC 6.4.1.4), 5 proteins: 3-methylbut-2-enoyl-CoA + hydrogencarbonate + ATP = 3-methyl-(2E)-glutaconyl-CoA + ADP + phosphate + H(+)
- Probable methylcrotonoyl-CoA carboxylase beta chain, mitochondrial (EC 6.4.1.4), 2 proteins: 3-methylbut-2-enoyl-CoA + hydrogencarbonate + ATP = 3-methyl-(2E)-glutaconyl-CoA + ADP + phosphate + H(+)
Step 3 of 3:
- Methylglutaconyl-CoA hydratase, mitochondrial (EC 4.2.1.18, 4.2.1.56), 3 proteins: (3S)-3-hydroxy-3-methylglutaryl-CoA = 3-methyl-(2E)-glutaconyl-CoA + H2O; (3S)-citramalyl-CoA = itaconyl-CoA + H2O; 3-hydroxyisovaleryl-CoA = 3-methylbut-2-enoyl-CoA + H2O; (S)-3-hydroxyglutaryl-CoA = (2E)-glutaconyl-CoA + H2O
- Methylglutaconyl-CoA hydratase 1, mitochondrial (EC 4.2.1.18), 1 protein: (3S)-3-hydroxy-3-methylglutaryl-CoA = 3-methyl-(2E)-glutaconyl-CoA + H2O
- Methylglutaconyl-CoA hydratase, mitochondrial (EC 4.2.1.18), 1 protein: (3S)-3-hydroxy-3-methylglutaryl-CoA = 3-methyl-(2E)-glutaconyl-CoA + H2O

Sub-pathway: 4-methyl-2-oxopentanoate from L-leucine (aminotransferase route)
Step 1 of 1:
- Branched-chain-amino-acid aminotransferase 1, mitochondrial (EC 2.6.1.42), 1 protein: L-leucine + 2-oxoglutarate = 4-methyl-2-oxopentanoate + L-glutamate; L-isoleucine + 2-oxoglutarate = (S)-3-methyl-2-oxopentanoate + L-glutamate; L-valine + 2-oxoglutarate = 3-methyl-2-oxobutanoate + L-glutamate

Sub-pathway: 4-methyl-2-oxopentanoate from L-leucine (dehydrogenase route)
Step 1 of 1:
- Leucine dehydrogenase (EC 1.4.1.9), 6 proteins: L-leucine + NAD(+) + H2O = 4-methyl-2-oxopentanoate + NH4(+) + NADH + H(+)
